Possible Homo sapiens genes, matched automatically to the figure's text: JAK1, JAK2, IL6, TYK2, MYD88, STAT3, STAT1, STAT6, IRF9, MAVS, CXCL12, IRAK1, TRAF6, TRAF3, TBK1, TAB1, RIPK2, GAB3, IRF1, MIR23A

Caption: The proviral mechanisms of miRNAs. The IL-6 family/IL-6R, IFN I/IFN receptors, TLRs, and CXCL12/CXCR pathways mediate diverse antiviral immune responses. In contrast, miRNAs such as miR-124, miR-1225-3p, miR-548, miR-23a, miR-135a, and miR-125a disrupt these antiviral responses at various levels. (Created in BioRender. Gu, X. (2025) https://BioRender.com/z08y439)
Paper: Overview of host-directed antiviral targets for future research and drug development. Xiaoxia Gu, et al. Acta Pharm Sin B. 2025 Apr;15(4). PMC12138082, F4
Pathway figure: Proviral mechanisms of miRNAs
